Candidate Homo sapiens genes, from OCR of the figure and alias matching: GRB2, SMAD2, SMAD3, SMAD7, SMAD4

Caption: TGF-β signaling pathway. TGF-β superfamily of cytokines bind to type I receptors and type II receptors at the cell surface, thereby forming a tetrameric complex. Binding of TGF-β1 to its receptor II activated the TGF-β receptor type I kinase, resulting in phosphorylation of the downstream signal transducer Smad2/3(R-SMADs). Phosphorylated R-SMADs forms a complex with a common mediator, Smad4 (Co-SMAD). This complex is translocated into the nucleus, where it binds DNA and regulates transcription of many genes by interacting with transcriptional cofactors. SMAD7 represses signaling by other SMADs to down-regulate the system. Other signaling pathways, including the MAPK-ERK cascade are activated by TGF-β signaling, and modulate SMAD activation.
Paper: Potent Inhibition of miR-34b on Migration and Invasion in Metastatic Prostate Cancer Cells by Regulating the TGF-β Pathway. Li-li Fang, et al. Int J Mol Sci. 2017 Dec;18(12):2762. PMC5751361, Figure 12
Pathway figure: TGFB signaling pathway
